Reaction: an electron-transfer quinol (MNXM162252) + glyoxylate (MNXM69) = glycolate (MNXM222) + an electron-transfer quinone (MNXM2824)
Mass and charge balanced.
Compounds:
- an electron-transfer quinol (MNXM162252; metacycM:ETR-Quinols), C6H2O2*4, charge 0, SMILES [*]C1=C([*])C(O)=C([*])C([*])=C1O
- glyoxylate (MNXM69; chebi:36655), C2HO3, charge -1, SMILES O=CC(=O)[O-]
- glycolate (MNXM222; chebi:29805), C2H3O3, charge -1, SMILES O=C([O-])CO
- an electron-transfer quinone (MNXM2824; metacycM:ETR-Quinones), C6O2*4, charge 0, SMILES [*]C1=C([*])C(=O)C([*])=C([*])C1=O

The same reaction in each source database:
- MetaCyc: an electron-transfer quinone + glycolate => an electron-transfer quinol + glyoxylate
- ModelSEED: Glycolate + ETR-Quinones = Glyoxalate + ETR-Quinols

Names: glycolate dehydrogenase
EC numbers: 1.1.99.14 (glycolate dehydrogenase)
Source identifiers: MetaCyc RXN0-7229, ModelSEED rxn40571
MetaNetX MNXR123402
